EC 3.4.21.37: leukocyte elastase (BRENDA) (part 6 of 12)
Reaction: Hydrolysis of proteins, including elastin. Preferential cleavage Val-/- > Ala-/-
Inhibitors (-) in Homo sapiens: diphenyl (1-[[(benzyloxy)carbonyl]amino]butyl)phosphonate [Sienczyk 2011]; diphenyl (1-[[(benzyloxy)carbonyl]amino]ethyl)phosphonate [Sienczyk 2011]; diphenyl (1-[[(benzyloxy)carbonyl]amino]pentyl)phosphonate [Sienczyk 2011]; diphenyl (1-[[(benzyloxy)carbonyl]amino]propyl)phosphonate [Sienczyk 2011]; [(4S)-5-benzyl-4-(2-methylpropyl)-1,1-dioxido-3-oxo-1,2,5-thiadiazolidin-2-yl]methyl 2-(4-benzoylphenyl)propanoate [Dou 2010]; [(4S)-5-benzyl-4-(2-methylpropyl)-1,1-dioxido-3-oxo-1,2,5-thiadiazolidin-2-yl]methyl 2-(4-phenoxyphenyl)propanoate [Dou 2010]; [(4S)-5-benzyl-4-(2-methylpropyl)-1,1-dioxido-3-oxo-1,2,5-thiadiazolidin-2-yl]methyl 2-(acetyloxy)benzoate [Dou 2010]; [(4S)-5-benzyl-4-(2-methylpropyl)-1,1-dioxido-3-oxo-1,2,5-thiadiazolidin-2-yl]methyl 2-hydroxybenzoate [Dou 2010]; [(4S)-5-benzyl-4-(2-methylpropyl)-1,1-dioxido-3-oxo-1,2,5-thiadiazolidin-2-yl]methyl 2-[4-(propan-2-yl)phenyl]propanoate [Dou 2010]; [(4S)-5-benzyl-4-(2-methylpropyl)-1,1-dioxido-3-oxo-1,2,5-thiadiazolidin-2-yl]methyl 3-phenylpropanoate [Dou 2010]; [(4S)-5-benzyl-4-(2-methylpropyl)-1,1-dioxido-3-oxo-1,2,5-thiadiazolidin-2-yl]methyl phenylacetate [Dou 2010]; [(4S)-5-benzyl-4-(2-methylpropyl)-1,1-dioxido-3-oxo-1,2,5-thiadiazolidin-2-yl]methyl [2-[(2,6-dichlorophenyl)amino]phenyl]acetate [Dou 2010]; [(4S)-5-methyl-4-(2-methylpropyl)-1,1-dioxido-3-oxo-1,2,5-thiadiazolidin-2-yl]methyl 2-(4-benzoylphenyl)propanoate [Dou 2010]; [(4S)-5-methyl-4-(2-methylpropyl)-1,1-dioxido-3-oxo-1,2,5-thiadiazolidin-2-yl]methyl 2-(4-phenoxyphenyl)propanoate [Dou 2010]; [(4S)-5-methyl-4-(2-methylpropyl)-1,1-dioxido-3-oxo-1,2,5-thiadiazolidin-2-yl]methyl 2-(acetyloxy)benzoate [Dou 2010]; [(4S)-5-methyl-4-(2-methylpropyl)-1,1-dioxido-3-oxo-1,2,5-thiadiazolidin-2-yl]methyl 2-hydroxybenzoate [Dou 2010]; [(4S)-5-methyl-4-(2-methylpropyl)-1,1-dioxido-3-oxo-1,2,5-thiadiazolidin-2-yl]methyl 2-[4-(propan-2-yl)phenyl]propanoate [Dou 2010]; [(4S)-5-methyl-4-(2-methylpropyl)-1,1-dioxido-3-oxo-1,2,5-thiadiazolidin-2-yl]methyl 3-phenylpropanoate [Dou 2010]; [(4S)-5-methyl-4-(2-methylpropyl)-1,1-dioxido-3-oxo-1,2,5-thiadiazolidin-2-yl]methyl phenylacetate [Dou 2010]; [(4S)-5-methyl-4-(2-methylpropyl)-1,1-dioxido-3-oxo-1,2,5-thiadiazolidin-2-yl]methyl [2-[(2,6-dichlorophenyl)amino]phenyl]acetate [Dou 2010]; (3-methylindazol-1-yl)-m-tolyl-methanone [Crocetti 2011]; 1-(2-methylbenzoyl)-1H-indazole-3-carboxylic acid phenylamide [Crocetti 2011]; 1-(3-aminobenzoyl)-1H-indazole-3-carboxylic acid ethyl ester [Crocetti 2011]
Inhibitors (-) in Homo sapiens: 1-(3-aminobenzoyl)-1H-indazole-3-carboxylic acid phenylamide [Crocetti 2011]; 1-(3-methoxybenzoyl)-1H-indazole-3-carboxylic acid ethyl ester [Crocetti 2011]; 1-(3-methoxybenzoyl)-1H-indazole-3-carboxylic acid methyl ester [Crocetti 2011]; 1-(3-methoxybenzoyl)-1H-indazole-3-carboxylic acid phenylamide [Crocetti 2011]; 1-(3-methoxybenzoyl)-1H-indazole-3-carboxylic acid propyl ester [Crocetti 2011]; 1-(3-methylbenzoyl)-1H-indazole-3-carboxylic acid methyl ester [Crocetti 2011]; 1-(4-cyanobenzoyl)-1H-indazole-3-carboxylic acid ethyl ester [Crocetti 2011]; 1-(pyridine-4-carbonyl)-1H-indazole-3-carboxylic acid phenylamide [Crocetti 2011]; 1-(thiophene-3-carbonyl)-1H-indazole-3-carboxylic acid ethyl ester [Crocetti 2011]; 1-(thiophene-3-carbonyl)-1H-indazole-3-carboxylic acid methyl ester [Crocetti 2011]; 1-(thiophene-3-carbonyl)-1H-indazole-3-carboxylic acid phenylamide [Crocetti 2011]; 1-(thiophene-3-carbonyl)-1H-indazole-3-carboxylic acid propyl ester [Crocetti 2011]; 1-benzoyl-1H-indazole-3-carboxylic acid methyl ester [Crocetti 2011]; 1-benzoyl-1H-indazole-3-carboxylic acid phenylamide [Crocetti 2011]; 1-butyryl-1H-indazole-3-carboxylic acid ethyl ester [Crocetti 2011]; 1-cyclopentanecarbonyl-1H-indazole-3-carboxylic acid ethyl ester [Crocetti 2011]; 1-propionyl-1H-indazole-3-carboxylic acid ethyl ester [Crocetti 2011]; 1-[(3-chlorophenyl)carbonyl]-N-phenyl-1H-indazole-3-carboxamide [Crocetti 2011]; 1-[(3-fluorophenyl)carbonyl]-N-phenyl-1H-indazole-3-carboxamide [Crocetti 2011]; 1-[(3-methylphenyl)carbonyl]-N-phenyl-1H-indazole-3-carboxamide [Crocetti 2011]; 1-[(3-nitrophenyl)carbonyl]-N-phenyl-1H-indazole-3-carboxamide [Crocetti 2011]; 1-[(4-chlorophenyl)carbonyl]-N-phenyl-1H-indazole-3-carboxamide [Crocetti 2011]; 1-[(4-cyanophenyl)carbonyl]-N-phenyl-1H-indazole-3-carboxamide [Crocetti 2011]; 1-[(4-fluorophenyl)carbonyl]-N-phenyl-1H-indazole-3-carboxamide [Crocetti 2011]; 1-[(4-methylphenyl)carbonyl]-N-phenyl-1H-indazole-3-carboxamide [Crocetti 2011]; 1H-indazol-1-yl(3-methylphenyl)methanone [Crocetti 2011]; 2,2,2-trifluoroethyl 1-(phenylcarbonyl)-1H-indazole-3-carboxylate [Crocetti 2011]; 2,2,2-trifluoroethyl 1-(thiophen-3-ylcarbonyl)-1H-indazole-3-carboxylate [Crocetti 2011]; 2,2,2-trifluoroethyl 1-[(3-aminophenyl)carbonyl]-1H-indazole-3-carboxylate [Crocetti 2011]; 2,2,2-trifluoroethyl 1-[(3-methoxyphenyl)carbonyl]-1H-indazole-3-carboxylate [Crocetti 2011]; 2,2,2-trifluoroethyl 1-[(3-methylphenyl)carbonyl]-1H-indazole-3-carboxylate [Crocetti 2011]
Inhibitors (-) in Homo sapiens: ethyl 1-(1,3-benzodioxol-5-ylcarbonyl)-1H-indazole-3-carboxylate [Crocetti 2011]; ethyl 1-(phenylcarbonyl)-1H-indazole-3-carboxylate [Crocetti 2011]; ethyl 1-acetyl-1H-indazole-3-carboxylate [Crocetti 2011]; ethyl 1-[(2-methylphenyl)carbonyl]-1H-indazole-3-carboxylate [Crocetti 2011]; ethyl 1-[(3-chlorophenyl)carbonyl]-1H-indazole-3-carboxylate [Crocetti 2011]; ethyl 1-[(3-fluorophenyl)carbonyl]-1H-indazole-3-carboxylate [Crocetti 2011]; ethyl 1-[(3-methylphenyl)carbonyl]-1H-indazole-3-carboxylate [Crocetti 2011]; ethyl 1-[(4-chlorophenyl)carbonyl]-1H-indazole-3-carboxylate [Crocetti 2011]; ethyl 1-[(4-fluorophenyl)carbonyl]-1H-indazole-3-carboxylate [Crocetti 2011]; ethyl 1-[(4-methylphenyl)carbonyl]-1H-indazole-3-carboxylate [Crocetti 2011]; not inhibited by 1-(3-methylbenzoyl)-1H-indazole-3-carboxylic acid, (3-methoxyphenyl)-(3-methylindazol-1-yl)-methanone, 1-(pyridine-4-carbonyl)-1H-indazole-3-carboxylic acid ethyl ester, 1-(naphthalene-1-carbonyl)-1H-indazole-3-carboxylic acid ethyl ester, 1-(3,4,5-trimethoxybenzoyl)-1H-indazole-3-carboxylic acid ethyl ester, 1-(pyridine-4-carbonyl)-1H-indazole-3-carboxylic acid phenylamide, 1-(toluene-4-sulfonyl)-1H-indazole-3-carboxylic acid phenylamide, 1-(4-chlorobenzenesulfonyl)-1H-indazole-3-carboxylic acid phenylamide, 1-(4-chlorobenzyl)-1H-indazole-3-carboxylic acid phenylamide, 1-(4-chlorophenyl)-1H-indazole-3-carboxylic acid phenylamide, 1-(2-oxo-2-phenylethyl)-1H-indazole-3-carboxylic acid ethyl ester, 1-(4-chlorophenylcarbamoyl)-1H-indazole-3-carboxylic acid ethyl ester, and 1-(3-methoxyphenylcarbamoyl)-1H-indazole-3-carboxylic acid ethyl ester [Crocetti 2011]; propan-2-yl 1-(phenylcarbonyl)-1H-indazole-3-carboxylate [Crocetti 2011]; propan-2-yl 1-(thiophen-3-ylcarbonyl)-1H-indazole-3-carboxylate [Crocetti 2011]; propan-2-yl 1-[(3-aminophenyl)carbonyl]-1H-indazole-3-carboxylate [Crocetti 2011]; propan-2-yl 1-[(3-methoxyphenyl)carbonyl]-1H-indazole-3-carboxylate [Crocetti 2011]; propan-2-yl 1-[(3-methylphenyl)carbonyl]-1H-indazole-3-carboxylate [Crocetti 2011]; propyl 1-(phenylcarbonyl)-1H-indazole-3-carboxylate [Crocetti 2011]; propyl 1-[(3-aminophenyl)carbonyl]-1H-indazole-3-carboxylate [Crocetti 2011]; propyl 1-[(3-methylphenyl)carbonyl]-1H-indazole-3-carboxylate [Crocetti 2011]; sivelestat (ONO-5046, competitive and selective inhibitor) [Crocetti 2011]; elafin (complete inhibition at 0.01 mM) [Ramachandran 2011]; GW311616A [Papayannopoulos 2010]; neutrophil elastase is not inhibited by 4-aminobenzoic acid hydrazide [Papayannopoulos 2010]
Inhibitors (-) in Homo sapiens: serum leukocyte protease inhibitor [Papayannopoulos 2010]; N-methoxysuccinyl-Ala-Ala-Pro-Ala chloromethylketone (irreversible inhibitor) [Estacio 2011]; 2-hydroxyethyl (4R)-4-[4-cyanophenyl-6-methyl-2-oxo-1-[3-(trifluoromethyl)phenyl]]-1,2,3,4-tetrahydropyrimidine-5-carboxylate [Hansen 2011]; GW475151 (suicide inhibitor) [Hansen 2011]; MDL101146 (suicide inhibitor) [Hansen 2011]; MeO-Suc-Ala-Ala-Pro-Ala-CH2Cl (suicide inhibitor) [Hansen 2011]; MeO-Suc-Ala-Ala-Pro-Val-CH2Cl (suicide inhibitor) [Hansen 2011]; OMTKY3 [Hansen 2011]; SLPI [Hansen 2011]; MeOSuc-Ala-Ala-Pro-Val-chloromethylketone (neutrophil elastase-specific inhibitor) [Nogami 2011]; alpha1-antitrypsin (physiological inhibitor of neutrophil elastase. HL-60 cells neutralize neutrophil elastase activity by concomitant secretion of alpha1-antitrypsin) [Dokai 2011]; sivelestat sodium (neutrophil elastase specific inhibitor) [Dokai 2011]; pancreatic secretory trypsin inhibitor (variants of human secretory trypsin inhibitor are constructed with the aim of producing inhibitors specific for human leukocyte elastase. Models of the human pancreatic secretory trypsin inhibitor/human leukocytic elastase and human pancreatic secretory trypsin inhibitor/chymotrypsin complexes are generated by computer aided protein design and used to plan better human leukocyte elastase inhibitors. The native human pancreatic secretory trypsin inhibitor with Lys in position P1 (amino acid 18) is a highly potent inhibitor for trypsin and completely inactive towards chymotrypsin and elastase like proteinases. Replacing the Lys in P1 by Leu (pancreatic secretory trypsin inhibitor 7) causes a drastic change of the specificity : this variant no longer inhibits trypsin-like enzymes but is an excellent inhibitor of chymotrypsin and human leukocytic elastase) [Collins 1990]; (22E,24R)-ergosta-7,22-dien-2alpha,3alpha,9alpha-triol [Lee 2012]; (3beta,5alpha,8alpha,22E)-ergosta-6,22-diene-3-ol-5,8-peroxide [Lee 2012]; (3beta,5alpha,8alpha,22E)-ergosta-6,22-diene-3-ol-5,8-peroxide 3-O-beta-D-glucoside [Lee 2012]; 14alpha-hydroxy-ergosta-4,7,9(11),22-tetraen-3,6-dione [Lee 2012]; 3beta,5alpha,9alpha-trihydroxy-ergosta-7,22-dien-6-one [Lee 2012]; 3beta,5alpha-dihydroxy-6beta-methoxyergosta-7,22-diene [Lee 2012]; 3beta,5alpha-dihydroxy-ergosta-7,22-dien-6-one [Lee 2012]; 3beta-hydroxy-ergosta-7,22-dien-6-one [Lee 2012]; 5alpha,6alpha,8alpha,9alpha-diepoxy-ergost-22-en-3beta,7alpha-diol [Lee 2012]; 5alpha,6alpha-epoxy-ergosta-8(14),22-diene-3beta,7alpha-diol [Lee 2012]
Inhibitors (-) in Homo sapiens: 5alpha,6alpha-epoxy-ergosta-8(9),22-dien-7-one-3beta-ol [Lee 2012]; epigallocatechin gallate [Lee 2012]; ergosta-4,7,22-trien-3,6-dione [Lee 2012]; ergosta-7,22-dien-2beta,3alpha,9alpha-triol [Lee 2012]; ergosta-7,22-dien-3beta,5alpha,6beta,9alpha-tetraol [Lee 2012]; ergosterol [Lee 2012]; ONO-5046 [Gregory 2015]; nigranoic acid (significant inhibitory activity) [Huang 2015]; astragaloside IV [Feng 2013]; betulinic acid [Feng 2013]; cucurbitacin B [Feng 2013]; ginsenoside Re [Feng 2013]; glycyrrhetinic acid [Feng 2013]; glycyrrhizin [Feng 2013]; lupeol [Feng 2013]; oleanolic acid [Feng 2013, Tan 2016]; piefeltarraenin IA [Feng 2013]; shionone [Feng 2013]; sivelestat sodium hydrate (ONO-5046, selective inhibitor) [Feng 2013]; toosendanin [Feng 2013]; ursolic acid (highest inhibitory potency) [Feng 2013]; N2-[4-[(Z)-(2,4-dioxo-1,3-thiazolidin-5-ylidene)methyl]benzoyl]-N-(2-propylphenyl)-L-leucinamide [Hochscherf 2018]; (2R, 3R)-6-methyl-3'-geranyl-2,3-trans-5,7,4'-trihydroxyflavonol [Tan 2016]; (E)-3-(3-(3,7-dimethylocta-2,6-dienyl)-2,4-dihydroxyphenyl)-3,5,7-trihydroxy-chroman-4-one (competitive inhibitor) [Tan 2016]; 3'-geranyl-5,7,2',4'-tetrahydroxyisoflavanone [Tan 2016, Jakimiuk 2021]; not inhibited by dalbergioidin, 3(S)-2',4'-dihydroxy-5,5'-dimethoxy-(6'',6''-dimethylpyano)-(2'',3'':7,6)-isoflavan, myrsininone A, isosophoranone, myrsininone B, and 3'-geranyl-5,7,2',5'-tetrahydroxyisoflavone [Tan 2016]; (2R,3R)-6-methyl-3'-geranyl-2,3-trans-5,7,4'-trihydroxy-flavonol [Jakimiuk 2021]; (E)-3-(3-(3,7-dimethylocta-2,6-dienyl)-2,4-dihydroxyphenyl)-3,5,7-trihydroxy-chroman-4-one [Jakimiuk 2021]; 2-(3,4-dihydroxy-2-[(2,6,6-trimethylcyclohex-2-enyl)-methyl]phenyl)-3,5,7-trihydroxy-4H-chromen-4-one [Jakimiuk 2021]; 2-(3,4-dihydroxyphenyl)-6-((2,2-dimethyl-6-methylenecyclohexyl)-methyl)-5,7-dihydroxy-chroman-4-one [Jakimiuk 2021]; 3'-O-geranylpolloin [Jakimiuk 2021]; 4''a,5'',6'',7'',8'',8''a-hexahydro-5,3',4'-trihydroxy-5'',5'',8''a-trimethyl-4H-chromeno[2'',3'':7,6]flavone [Jakimiuk 2021]; 4''a,5'',6'',7'',8'',8''a-hexahydro-5,3',4'-trihydroxy-5'',5'',8''a-trimethyl-4H-chromeno[2'',3'':7,8]flavone [Jakimiuk 2021]; 4'-O-geranyltricin [Jakimiuk 2021]; 5,7,3',4'-tetrahydroxy-2',5'-di(3-methylbut-2-enyl)isoflavone [Jakimiuk 2021]; 5,7,3'-trihydroxy-2'-(3-methylbut-2-enyl)-4',5'-(3,3-dimethylpyrano)isoflavone [Jakimiuk 2021]; 5,7,4'-trihydroxy-3'-methoxy isoflavone [Jakimiuk 2021]; 5-hydroxy-7,3',4'-trimethoxyflavone [Jakimiuk 2021]; 6,7-dimethoxy-2-(2-phenylethyl)chromone [Jakimiuk 2021]
Inhibitors (-) in Homo sapiens: 6,8-diprenylkaempferol [Jakimiuk 2021]; 6,8-diprenylorobol [Jakimiuk 2021]; 6-hydroxy-5,7-dimethoxyflavon [Jakimiuk 2021]; 7-hydroxy-6-methoxy-2-(2-phenylethyl)chromone [Jakimiuk 2021]; 8-gamma,gamma-dimethylallylwighteone [Jakimiuk 2021]; amentoflavone [Jakimiuk 2021]; apigenin [Jakimiuk 2021]; apigenin 6-C-glucoside [Jakimiuk 2021]; apigenin 7-O-rhamnoglucoside [Jakimiuk 2021]; apigenin 8-C-glucoside [Jakimiuk 2021]; auriculasin [Jakimiuk 2021]; baicalein [Jakimiuk 2021]; baicalein 7-O-methylether [Jakimiuk 2021]; boeravinone B [Jakimiuk 2021]; boeravinone J [Jakimiuk 2021]; boeravinone T [Jakimiuk 2021]; boeravinone U [Jakimiuk 2021]; boeravinone X [Jakimiuk 2021]; chrysin [Jakimiuk 2021]; cupressuflavone [Jakimiuk 2021]; daidzein [Jakimiuk 2021]; diosmetin 7-O-rutinoside [Jakimiuk 2021]; eriodictyol 7-O-rutinoside [Jakimiuk 2021]; fisetin [Jakimiuk 2021]; flemichin D [Jakimiuk 2021]; flemingsin [Jakimiuk 2021]; flemiphilippinin A [Jakimiuk 2021]; formononetin 7-O-glucoside [Jakimiuk 2021]; genistein [Jakimiuk 2021]; hypolaetin 7-O-beta-xyloside [Jakimiuk 2021]; isoquercitrin [Jakimiuk 2021]; kaempferol [Jakimiuk 2021]; kaempferol 3,7-dimethylether [Jakimiuk 2021]; kaempferol 3-O-alpha-glucoside [Jakimiuk 2021]; kaempferol 3-O-alpha-rhamnoside [Jakimiuk 2021]; kaempferol 3-O-rutinoside [Jakimiuk 2021]; kaempferol 6-hydroxy-3,6-dimethylether [Jakimiuk 2021]; khonklonginol H [Jakimiuk 2021]; lupinifolin [Jakimiuk 2021]; luteolin [Jakimiuk 2021]; luteolin 4'-methylether [Jakimiuk 2021]; luteolin 4'-O-beta-D-glucoside [Jakimiuk 2021]; luteolin 8-C-glucoside [Jakimiuk 2021]; mesuaferrone B [Jakimiuk 2021]; flavonoids as enzyme inhibitors, and flavonoid structure-activity relationships, overview. No or poor inhibition by afrormosin, baicalein 6,7-di-O-methylether, luteolin 7-O-beta-D-glucoside, apigenin 4'-O-beta-D-glucoside, apigenin 7-O-beta-D-glucoside, myricetin 3-O-rhamnoside, and norartocarpetin [Jakimiuk 2021]; morin [Jakimiuk 2021]; morin 3-O-alpha-rhamnoside [Jakimiuk 2021]; myricetin [Jakimiuk 2021]; naringenin [Jakimiuk 2021]; orobol 7,3'-di-O-methyl ether [Jakimiuk 2021]; osajin [Jakimiuk 2021]; quercetagetin 3,6-dimethylether [Jakimiuk 2021]; quercetin [Jakimiuk 2021]; quercetin 3,3'-dimethylether [Jakimiuk 2021]; quercetin 3-methylether [Jakimiuk 2021]; quercetin 3-O-galactoside [Jakimiuk 2021]; quercetin 3-O-rhamnoside [Jakimiuk 2021]; quercetin 3-O-rutinoside [Jakimiuk 2021]; quercetin 7-O-methylether [Jakimiuk 2021]
Inhibitors (-) in Homo sapiens: quercitrin [Jakimiuk 2021]; rhusflavanone [Jakimiuk 2021]; robustaflavone [Jakimiuk 2021]; sativanone 7-O-glucoside [Jakimiuk 2021]; tricin [Jakimiuk 2021]; ugonin K [Jakimiuk 2021]; ugonin L [Jakimiuk 2021]; ugonin M [Jakimiuk 2021]; ugonin O [Jakimiuk 2021]; ugonin Q [Jakimiuk 2021]; ugonin R [Jakimiuk 2021]; ugonin S [Jakimiuk 2021]; ugonin T [Jakimiuk 2021]; velutin [Jakimiuk 2021]; vigvexin A [Jakimiuk 2021]; vigvexin B [Jakimiuk 2021]; vitexicarpin [Jakimiuk 2021]
Ki in Homo sapiens: 0.000000075 mM for Eglin c (pH 7.3, 37°C) [Braun 1987]; 0.00000096 mM for Carbamic acid, [2-(4-fluorophenyl)-1,6-dihydro-1-[2-[[2-methyl-1-(4,4,5,5-tetramethyl-1,3,2-dioxaborolan-2-yl)propyl]amino]-2-oxoethyl]-6-oxo-5-pyrimidinyl]-, (3,5-dimethyl-4-pyridinyl)methyl ester [Weale 1995]; 0.0000016 mM for 1(6H)-Pyrimidineacetamide, 5-[[(cyclohexylamino)sulfonyl]amino]-2-(4-fluorophenyl)-N-[2-methyl-1-(4,4,5,5-tetramethyl-1,3,2-dioxaborolan-2-yl)propyl]-6-oxo- [Weale 1995]; 0.0000016 mM for L-Prolinamide, N-[(phenylmethoxy)carbonyl]-L-valyl-N-[(1S)-3,3-difluoro-1-(1-methylethyl)-2-oxo-4-[(phenylmethyl)amino]butyl]- [Weale 1995]; 0.0000016 mM for 2-[2-(4-fluorophenyl)-6-oxo-5-[(cyclohexylsulfamoyl)-amino]-1,6-dihydro-1-pyrimidinyl]-N-(3,3,3-trifluoro-1-isopropyl-2-oxopropyl)acetamide (pH 7.4) [Weale 1995]; 0.0000036 mM for (2-(4-amino-phenyl)-6-oxo-1-[(3,3,3-trifluoro-1-isopropyl-2-oxo-propylcarbamoyl)-methyl]-1,6-dihydro-pyrimidin-5-yl)-carbamic acid benzyl ester [Weale 1995]; 0.0000049 mM for 1(6H)-Pyrimidineacetamide, 5-amino-N-[2-methyl-1-(4,4,5,5-tetramethyl-1,3,2-dioxaborolan-2-yl)propyl]-6-oxo-2-(2-thienyl)- [Weale 1995]; 0.0000062 mM for 2-[5-amino-6-oxo-2-(4-fluorophenyl)-1,6-dihydro-1-pyrimidinyl]-N-[2-methyl-1-(4,4,5,5-tetramethyl-1,3,2-dioxaborolan-2-yl)propyl]acetamide (pH 7.4) [Weale 1995]; 0.0000066 mM for (6-oxo-2-phenyl-1-[(3,3,3-trifluoro-1-isopropyl-2-oxo-propylcarbamoyl)-methyl]-1,6-dihydro-pyrimidin-5-yl)-carbamic acid benzyl ester [Weale 1995]; 0.0000077 mM for 1(6H)-Pyrimidineacetamide, 5-[[(cyclohexylamino)sulfonyl]amino]-2-(4-fluorophenyl)-N-[2-methyl-1-(4,4,5,5-tetramethyl-1,3,2-dioxaborolan-2-yl)propyl]-6-oxo- [Weale 1995]; 0.0000081 mM for (2-(4-methoxy-phenyl)-6-oxo-1-[(3,3,3-trifluoro-1-isopropyl-2-oxo-propylcarbamoyl)-methyl]-1,6-dihydro-pyrimidin-5-yl)-carbamic acid benzyl ester [Weale 1995]; 0.0000082 mM for (6-oxo-2-(4-fluorophenyl)-1-[(3,3,3-trifluoro-1-isopropyl-2-oxo-propylcarbamoyl)-methyl]-1,6-dihydro-pyrimidin-5-yl)-carbamic acid benzyl ester [Weale 1995]; 0.000009 mM for (2-(4-formylamino-phenyl)-6-oxo-1-[(3,3,3-trifluoro-1-isopropyl-2-oxo-propylcarbamoyl)-methyl]-1,6-dihydro-pyrimidin-5-yl)-carbamic acid benzyl ester [Weale 1995]; 0.000011 mM for 2-[5-[(benzyloxycarbonyl)amino]-6-oxo-2-(2-thienyl)-1,6-dihydro-1-pyrimidinyl]-N-(3,3,3-trifluoro-1-isopropyl-2-oxopropyl)acetamide (pH 7.4) [Weale 1995]; 0.000015 mM for 1(6H)-Pyrimidineacetamide, 2-(4-aminophenyl)-5-[(methylsulfonyl)amino]-6-oxo-N-[3,3,3-trifluoro-1-(1-methylethyl)-2-oxopropyl]- [Weale 1995]
Ki in Homo sapiens: 0.000016 mM for Carbamothioic acid, [1,6-dihydro-6-oxo-1-[2-oxo-2-[[3,3,3-trifluoro-1-(1-methylethyl)-2-oxopropyl]amino]ethyl]-2-phenyl-5-pyrimidinyl]-, S-methyl ester [Weale 1995]; 0.000017 mM for (2-(4-nitro-phenyl)-6-oxo-1-[(3,3,3-trifluoro-1-isopropyl-2-oxo-propylcarbamoyl)-methyl]-1,6-dihydro-pyrimidin-5-yl)-carbamic acid benzyl ester [Weale 1995]; 0.000018 mM for (2-(4-chloro-phenyl)-6-oxo-1-[(3,3,3-trifluoro-1-isopropyl-2-oxo-propylcarbamoyl)-methyl]-1,6-dihydro-pyrimidin-5-yl)-carbamic acid benzyl ester [Weale 1995]; 0.000022 mM for Carbamic acid, [2-(4-fluorophenyl)-1,6-dihydro-6-oxo-1-[2-oxo-2-[[3,3,3-trifluoro-1-(1-methylethyl)-2-oxopropyl]amino]ethyl]-5-pyrimidinyl]-, 2-pyridinylmethyl ester [Weale 1995]; 0.000023 mM for Carbamothioic acid, [2-(4-fluorophenyl)-1,6-dihydro-6-oxo-1-[2-oxo-2-[[3,3,3-trifluoro-1-(1-methylethyl)-2-oxopropyl]amino]ethyl]-5-pyrimidinyl]-, S-methyl ester [Weale 1995]; 0.000023 mM for Carbamic acid, [2-(4-fluorophenyl)-1,6-dihydro-6-oxo-1-[2-oxo-2-[[3,3,3-trifluoro-1-(1-methylethyl)-2-oxopropyl]amino]ethyl]-5-pyrimidinyl]-, 4-pyridinylmethyl ester [Weale 1995]; 0.000026 mM for 1(6H)-Pyrimidineacetamide, 5-(ethylamino)-6-oxo-2-(2-thienyl)-N-[3,3,3-trifluoro-1-(1-methylethyl)-2-oxopropyl]- [Weale 1995]; 0.000027 mM for Carbamic acid, [1,6-dihydro-6-oxo-1-[2-oxo-2-[[3,3,3-trifluoro-1-(1-methylethyl)-2-oxopropyl]amino]ethyl]-2-(2-thienyl)-5-pyrimidinyl]-, 1-methylethyl ester [Weale 1995]; 0.000033 mM for (6-oxo-2-pyridin-3-yl-1-[(3,3,3-trifluoro-1-isopropyl-2-oxo-propylcarbamoyl)-methyl]-1,6-dihydro-pyrimidin-5-yl)-carbamic acid benzyl ester [Weale 1995]; 0.00004 mM for Carbamic acid, [1,6-dihydro-6-oxo-1-[2-oxo-2-[[3,3,3-trifluoro-1-(1-methylethyl)-2-oxopropyl]amino]ethyl]-2-phenyl-5-pyrimidinyl]-, 2,2,2-trifluoroethyl ester [Weale 1995]; 0.000042 mM for [6-Oxo-1-[(3,3,3-trifluoro-1-isopropyl-2-oxo-propylcarbamoyl)-methyl]-2-(4-trifluoromethyl-phenyl)-1,6-dihydro-pyrimidin-5-yl]-carbamic acid benzyl ester [Weale 1995]; 0.000042 mM for Carbamic acid, [1,6-dihydro-6-oxo-1-[2-oxo-2-[[3,3,3-trifluoro-1-(1-methylethyl)-2-oxopropyl]amino]ethyl]-2-(2-thienyl)-5-pyrimidinyl]-, methyl ester [Weale 1995]; 0.000043 mM for Carbamic acid, [1,6-dihydro-6-oxo-1-[2-oxo-2-[[3,3,3-trifluoro-1-(1-methylethyl)-2-oxopropyl]amino]ethyl]-2-(2-thienyl)-5-pyrimidinyl]-, 2,2,2-trifluoroethyl ester [Weale 1995]; 0.000043 mM for (6-oxo-2-[4-(2,2,2-trifluoro-acetylamino)-phenyl]-1-[(3,3,3-trifluoro-1-isopropyl-2-oxo-propylcarbamoyl)-methyl]-1,6-dihydro-pyrimidin-5-yl)-carbamic acid benzyl ester [Weale 1995]
Ki in Homo sapiens: 0.000046 mM for 1(6H)-Pyrimidineacetamide, 2-(4-fluorophenyl)-5-(methylamino)-6-oxo-N-[3,3,3-trifluoro-1-(1-methylethyl)-2-oxopropyl]- [Weale 1995]; 0.000052 mM for 2-[5-amino-6-oxo-2-(4-fluorophenyl)-1,6-dihydro-1-pyrimidinyl]-N-[2-methyl-1-(4,4,5,5-tetramethyl-1,3,2-dioxaborolan-2-yl)propyl]acetamide (pH 7.4) [Weale 1995]; 0.000057 mM for (2-cyclohexyl-6-oxo-1-[(3,3,3-trifluoro-1-isopropyl-2-oxo-propylcarbamoyl)-methyl]-1,6-dihydro-pyrimidin-5-yl)-carbamic acid benzyl ester [Weale 1995]; 0.000072 mM for (2-(3,5-bis-trifluoromethyl-phenyl)-6-oxo-1-[(3,3,3-trifluoro-1-isopropyl-2-oxo-propylcarbamoyl)-methyl]-1,6-dihydro-pyrimidin-5-yl)-carbamic acid benzyl ester [Weale 1995]; 0.000094 mM for 1(6H)-Pyrimidineacetamide, 6-oxo-2-phenyl-5-[(trifluoroacetyl)amino]-N-[3,3,3-trifluoro-1-(1-methylethyl)-2-oxopropyl]- [Weale 1995]; 0.0001 mM for 1(6H)-Pyrimidineacetamide, 5-(formylamino)-6-oxo-2-(2-thienyl)-N-[3,3,3-trifluoro-1-(1-methylethyl)-2-oxopropyl]- [Weale 1995]; 0.000101 mM for (2-(4-formylamino-phenyl)-6-oxo-1-[(3,3,3-trifluoro-1-isopropyl-2-oxo-propylcarbamoyl)-methyl]-1,6-dihydro-pyrimidin-5-yl)-carbamic acid benzyl ester [Weale 1995]; 0.00017 mM for (2-isopropyl-6-oxo-1-[(3,3,3-trifluoro-1-isopropyl-2-oxo-propylcarbamoyl)-methyl]-1,6-dihydro-pyrimidin-5-yl)-carbamic acid benzyl ester [Weale 1995]; 0.00027 mM for 2-[5-amino-2-(3,5-difluorophenyl)-6-oxopyrimidin-1(6H)-yl]-N-(3,3,3-trifluoro-1-isopropyl-2-oxopropyl)acetamide [Weale 1995]; 0.00052 mM for 2-(5-amino-6-oxo-2-thien-2-ylpyrimidin-1(6H)-yl)-N-(3,3,3-trifluoro-1-isopropyl-2-oxopropyl)acetamide [Weale 1995]; 0.0000002 mM for alpha-aminobutyric acid15-reactive site variant of aprotinin (pH 7.4, 25°C) [Dubin 1994]; 0.0000002 mM for alpha-aminovaleric acid15-reactive site variant of aprotinin (pH 7.4, 25°C) [Dubin 1994]; 0.0000003 mM for Val15-aminobutyric acid15-reactive site variant of aprotinin (pH 7.4, 25°C) [Dubin 1994]; 0.0000011 mM for alpha-aminovaleric acid15-reactive site variant of aprotinin (pH 7.4, 25°C, proteinase 2B) [Dubin 1994]; 0.0000018 mM for Ala15-reactive site variant of aprotinin (pH 7.4, 25°C) [Dubin 1994]; 0.000004 mM for Val15-reactive site variant of aprotinin (pH 7.4, 25°C, proteinase 2B) [Dubin 1994]; 0.00012 mM for Val15-reactive site variant of aprotinin (pH 7.4, 25°C, proteinase 2A) [Dubin 1994]; 0.00022 mM for alpha-aminovaleric acid15-reactive site variant of aprotinin (pH 7.4, 25°C, proteinase 2A) [Dubin 1994]; 0.00037 mM for alpha-aminobutyric acid15-reactive site variant of aprotinin (pH 7.4, 25°C, proteinase 2A) [Dubin 1994]
Ki in Homo sapiens: 0.0000008 mM for semisynthetic glucan sulfate PulS7 (37°C) [Becker 2003]; 0.000001 mM for semisynthetic glucan sulfate PulS6 (37°C) [Becker 2003]; 0.0000034 mM for semisynthetic glucan sulfate PulS5 (37°C) [Becker 2003]; 0.0000056 mM for semisynthetic glucan sulfate UFH (37°C) [Becker 2003]; 0.000012 mM for semisynthetic glucan sulfate PulS1 (37°C) [Becker 2003]; 0.0000132 mM for semisynthetic glucan sulfate PS3 (37°C) [Becker 2003]; 0.0000185 mM for semisynthetic glucan sulfate PPS (37°C) [Becker 2003]; 0.0000215 mM for semisynthetic glucan sulfate PulS2 (37°C) [Becker 2003]; 0.000036 mM for semisynthetic glucan sulfate PulS3 (37°C) [Becker 2003]; 0.000044 mM for semisynthetic glucan sulfate PulS4 (37°C) [Becker 2003]; 0.000058 mM for semisynthetic glucan sulfate LMWH (37°C) [Becker 2003]; 0.000000014 mM for GW447631 (pH 7.4, 30°C) [Macdonald 2002]; 0.00000016 mM for GW475151 (pH 7.4, 30°C) [Macdonald 2002]; 0.00000031 mM for GW311616 (pH 7.4, 30°C) [Macdonald 2002]; 0.00000173 mM for GW469002 (pH 7.4, 30°C) [Macdonald 2002]; 0.0000000168 mM for SSR69071 (pH 7.8) [Kapui 2003]; 0.000005571 mM for ZD8321 (pH 7.8) [Kapui 2003]; overview, oligopeptide inhibitors, aldehyde inhibitors, carbamate inhibitors, carbazate inhibitors, trifluoromethylketone inhibitors, difluoromethylene inhibitors, boronic acid inhibitors, isocoumarin inhibitors, cephalosporin inhibitors, azetidinone inhibitors, benzothiazolinone inhibitors and various other classes [Edwards 1994]; 0.000004 mM for 1-methyl-1H-tetrazole-5-thiol [Edwards 1994]; 0.00002 mM for (2-(3,5-difluoro-phenyl)-6-oxo-1-[(3,3,3-trifluoro-1-isopropyl-2-oxo-propylcarbamoyl)-methyl]-1,6-dihydro-pyrimidin-5-yl)-carbamic acid benzyl ester [Edwards 1994]; 0.000025 mM for 6-amino-2-(2,2,2-trifluoro-acetylamino)-hexanoic acid [1-(4-trifluoromethyl-phenylcarbamoyl)-ethyl]-amide [Edwards 1994]; 0.000035 mM for N-(5-benzyloxycarbonylamino-1-(1-[2-(1-formyl-2-methyl-propylcarbamoyl)-pyrrolidine-1-carbonyl]-2-methyl-propylcarbamoyl)-pentyl)-succinamic acid [Edwards 1994]; 0.00006 mM for N-(5-(adamantane-1-sulfonylamino)-5-[1-(1-formyl-2-methyl-propylcarbamoyl)-ethylcarbamoyl]-pentyl)-terephthalamic acid [Edwards 1994]; 0.00007 mM for oleoyl-Ala-Ala-Pro-Ala [Edwards 1994]; 0.00011 mM for N-(5-(adamantane-1-sulfonylamino)-5-[1-(1-formyl-2-methyl-propylcarbamoyl)-ethylcarbamoyl]-pentyl)-succinamic acid [Edwards 1994]; 0.00021 mM for tert-butoxycarbonyl-Val-Val-Val-NH-(CH2)11-CH3 [Edwards 1994]; 0.004 mM for m-CF3-C6H4-CO-Ala-Ala-4-nitroanilide [Edwards 1994]
Ki in Homo sapiens: 0.004 mM for oleoyl-Ala-Ala-Pro-Val [Edwards 1994]; 0.0058 mM for oleoyl-Ala-Ala-Pro-Ala [Edwards 1994]; 0.009 mM for oleic acid [Edwards 1994]; 0.025 mM for CF3-CO-Ala-Ala-4-nitroanilide [Edwards 1994]; 0.06 mM for N-(1-(1-[1-(4-benzoyl-phenylcarbamoyl)-2-methyl-propylcarbamoyl]-3-methyl-butylcarbamoyl)-2-(4-hydroxy-phenyl)-ethyl)-succinamic acid [Edwards 1994]; 0.12 mM for succinyl-Tyr-D-Leu-D-Val-4-nitroanilide [Edwards 1994]; 0.17 mM for CF3-CO-Ala-Ala-Ala [Edwards 1994]; 0.4 mM for glutaryl-Ala-Ala-Pro-NH-C3H7 [Edwards 1994]; 1.8 mM for H-Ala-Ala-Pro-Ala-OH [Edwards 1994]; 0.00000035 mM for L-Prolinamide, N-(4-methoxybenzoyl)-L-valyl-N-[(1S)-3,3-difluoro-1-(1-methylethyl)-2-oxo-4-[(phenylmethyl)amino]butyl]- [Veale 1997]; 0.00000035 mM for L-Prolinamide, N-(phenoxycarbonyl)-L-valyl-N-[(1S)-4-[[(1,1-dimethylethoxy)carbonyl]amino]-3,3-difluoro-1-(1-methylethyl)-2-oxobutyl]- [Veale 1997]; 0.00000038 mM for L-Prolinamide, N-[(phenylmethoxy)carbonyl]-L-valyl-N-[(1S)-4-amino-3,3-difluoro-1-(1-methylethyl)-2,4-dioxobutyl]- [Veale 1997]; 0.00000085 mM for L-Prolinamide, N-(phenoxycarbonyl)-L-valyl-N-[(1S)-3,3-difluoro-4-(methylamino)-1-(1-methylethyl)-2,4-dioxobutyl]- [Veale 1997]; 0.0000011 mM for L-Prolinamide, N-[(phenylmethoxy)carbonyl]-L-valyl-N-[(1S)-4-[[(1,1-dimethylethoxy)carbonyl]amino]-3,3-difluoro-1-(1-methylethyl)-2-oxobutyl]- [Veale 1997]; 0.0000015 mM for L-Prolinamide, N-(phenoxycarbonyl)-L-valyl-N-[3,3,3-trifluoro-1-(1-methylethyl)-2-oxopropyl]- [Veale 1997]; 0.0000017 mM for L-Prolinamide, N-(phenoxycarbonyl)-L-valyl-N-[(1S)-3,3-difluoro-1-(1-methylethyl)-2,4-dioxo-4-[(2-pyridinylmethyl)amino]butyl]- [Veale 1997]; 0.0000026 mM for L-Prolinamide, N-[(phenylmethoxy)carbonyl]-L-valyl-N-[3,3,3-trifluoro-1-(1-methylethyl)-2-oxopropyl]- [Veale 1997]; 0.000003 mM for L-Prolinamide, N-[(phenylmethoxy)carbonyl]-L-valyl-N-[(1S)-3,3-difluoro-4-(methylamino)-1-(1-methylethyl)-2,4-dioxobutyl]- [Veale 1997]; 0.0000031 mM for L-Prolinamide, N-(4-methoxybenzoyl)-L-valyl-N-[(1S)-3,3-difluoro-1-(1-methylethyl)-2,4-dioxo-4-[(2-pyridinylmethyl)amino]butyl]- [Veale 1997]; 0.0000033 mM for L-Prolinamide, N-(4-methoxybenzoyl)-L-valyl-N-[3,3,3-trifluoro-1-(1-methylethyl)-2-oxopropyl]- [Veale 1997]; 0.0000034 mM for L-Prolinamide, N-(4-methoxybenzoyl)-L-valyl-N-[(1S)-4-[[(1,1-dimethylethoxy)carbonyl]amino]-3,3-difluoro-1-(1-methylethyl)-2-oxobutyl]- [Veale 1997]; 0.0000038 mM for L-Prolinamide, N-(4-methoxybenzoyl)-L-valyl-N-[(1S)-3,3-difluoro-4-(methylamino)-1-(1-methylethyl)-2,4-dioxobutyl]- [Veale 1997]

References:
[Braun 1987] Braun, N.J.; Bodmer, J.L.; Virca, G.D.; Metz-Virca, G.; Maschler, R.; Bieth, J.G.; Schnebli, H.P. Kinetic studies on the interaction of eglin c with human leukocyte elastase and cathepsin G (1987), Biol. Chem. Hoppe-Seyler, 368, 299-308.
[Weale 1995] Weale, C.A.; Bernstein, P.R.; Bryant, C.; Ceccarelli, C.; Damewood, J.R.; Earlay, R.; Feeney, S.W.; Gomes, B.; Kosmider, B.J.; Steelman, G.B.; Thomas, R.M.; Vacek, E.P.; Williams, J.C.; Wolanin, D.J.; Woolson, S. Nonpeptidic inhibitors of human leukocyte elastase. 5. Design, synthesis, and X-ray crystallography of a series of orally active 5-aminopyrimidin-6-one-containing trifluoromethyl ketones (1995), J. Med. Chem., 38, 98-108.
[Dubin 1994] Dubin, A.; Potempa, J.; Travis, J. Structural and functional characterization of elastases from horse neutrophils (1994), Biochem. J., 300, 401-406.
[Becker 2003] Becker, M.; Franz, G.; Alban, S. Inhibition of PMN-elastase activity by semisynthetic glucan sulfates (2003), Thromb. Haemost., 89, 915-925.
[Macdonald 2002] Macdonald, S.J.; Dowle, M.D.; Harrison, L.A.; Clarke, G.D.; Inglis, G.G.; Johnson, M.R.; Shah, P.; Smith, R.A.; Amour, A.; Fleetwood, G.; Humphreys, D.C.; Molloy, C.R.; Dixon, M.; Godward, R.E.; Wonacott, A.J.; Singh, O.M.; Hodgson, S.T.; Hardy, G.W. Discovery of further pyrrolidine trans-lactams as inhibitors of human neutrophil elastase (HNE) with potential as development candidates and the crystal structure of HNE complexed with an inhibitor (GW475151) (2002), J. Med. Chem., 45, 3878-3890.
[Kapui 2003] Kapui, Z.; Varga, M.; Urban-Szabo, K.; Mikus, E.; Szabo, T.; Szeredi, J.; Batori, S.; Finance, O.; Aranyi, P. Biochemical and pharmacological characterization of 2-(9-(2-piperidinoethoxy)-4-oxo-4H-pyrido[1,2-a]pyrimidin-2-yloxymethyl)-4 -(1-methylethyl)-6-methoxy-1,2-benzisothiazol-3(2H)-one-1,1-dioxide (SSR69071), a novel, orally active elastase inhibitor (2003), J. Pharmacol. Exp. Ther., 305, 451-459.
[Edwards 1994] Edwards, P.D.; Bernstein, P.R. Synthetic inhibitors of elastase (1994), Med. Res. Rev., 14, 127-194.
[Veale 1997] Veale, C.A.; Bernstein, P.R.; Bohnert, C.M.; Brown, F.J.; Bryant, C.; Damewood, J.R., Jr.; Earley, R.; Feeney, S.W.; Edwards, P.D.; Gomes, B.; Hulsizer, J.M.; Kosmider, B.J.; Krell, R.D.; Moore, G.; Salcedo, T.W.; Shaw, A.; Silberstein, D.S.; Steelman, G.B.; Stein, M.; Strimpler, A.; Thomas, R.M.; Vacek, E.P.; Williams, J.C.; Wolanin, D.J.; Woolson, S. Orally active trifluoromethyl ketone inhibitors of human leukocyte elastase (1997), J. Med. Chem., 40, 3173-3181.
[Sienczyk 2011] Sienczyk, M.; Winiarski, L.; Kasperkiewicz, P.; Psurski, M.; Wietrzyk, J.; Oleksyszyn, J. Simple phosphonic inhibitors of human neutrophil elastase (2011), Bioorg. Med. Chem. Lett., 21, 1310-1314.
[Dou 2010] Dou, D.; He, G.; Kuang, R.; Fu, Q.; Venkataraman, R.; Groutas, W.C. Effects of structure on inhibitory activity in a series of mechanism-based inhibitors of human neutrophil elastase (2010), Bioorg. Med. Chem., 18, 6646-6650.
[Crocetti 2011] Crocetti, L.; Giovannoni, M.P.; Schepetkin, I.A.; Quinn, M.T.; Khlebnikov, A.I.; Cilibrizzi, A.; Piaz, V.D.; Graziano, A.; Vergelli, C. Design, synthesis and evaluation of N-benzoylindazole derivatives and analogues as inhibitors of human neutrophil elastase (2011), Bioorg. Med. Chem., 19, 4460-4472.
[Ramachandran 2011] Ramachandran, R.; Mihara, K.; Chung, H.; Renaux, B.; Lau, C.S.; Muruve, D.A.; DeFea, K.A.; Bouvier, M.; Hollenberg, M.D. Neutrophil elastase acts as a biased agonist for proteinase-activated receptor-2 (PAR2) (2011), J. Biol. Chem., 286, 24638-24648.
[Papayannopoulos 2010] Papayannopoulos, V.; Metzler, K.D.; Hakkim, A.; Zychlinsky, A. Neutrophil elastase and myeloperoxidase regulate the formation of neutrophil extracellular traps (2010), J. Cell Biol., 191, 677-691.
[Estacio 2011] Estacio, S.G.; Moreira, R.; Guedes, R.C. Characterizing the dynamics and ligand-specific interactions in the human leukocyte elastase through molecular dynamics simulations (2011), J. Chem. Inf. Model., 51, 1690-1702.
[Hansen 2011] Hansen, G.; Gielen-Haertwig, H.; Reinemer, P.; Schomburg, D.; Harrenga, A.; Niefind, K. Unexpected active-site flexibility in the structure of human neutrophil elastase in complex with a new dihydropyrimidone inhibitor (2011), J. Mol. Biol., 409, 681-691.
[Nogami 2011] Nogami, K.; Ogiwara, K.; Matsumoto, T.; Nishiya, K.; Takeyama, M.; Shima, M. Mechanisms of human neutrophil elastase-catalysed inactivation of factor VIII(a) (2011), Thromb. Haemost., 105, 968-980.
[Dokai 2011] Dokai, M.; Madoiwa, S.; Yasumoto, A.; Kashiwakura, Y.; Ishiwata, A.; Sakata, A.; Makino, N.; Ohmori, T.; Mimuro, J.; Sakata, Y. Local regulation of neutrophil elastase activity by endogenous alpha1-antitrypsin in lipopolysaccharide-primed hematological cells (2011), Thromb. Res., 128, 283-292.
[Collins 1990] Collins, J.; Szardenings, M.; Maywald, F.; Bl๖cker, H.; Frank, R.; Hecht, H.J.; Vasel, B.; Schomburg, D.; Fink, E.; Fritz, H. Human leukocyte elastase inhibitors: designed variants of human pancreatic secretory trypsin inhibitor (hPSTI) (1990), Biol. Chem. Hoppe-Seyler, 371, 29-36.
[Lee 2012] Lee, I.; Bae, K.; Kuk Yoo, J.; Ryoo, I.; Kim, B.; Seog Ahn, J.; Yoo, I. Inhibition of human neutrophil elastase by ergosterol derivatives from the mycelium of Phellinus linteus (2012), J. Antibiot., 65, 437-440.
[Gregory 2015] Gregory, A.D.; Kliment, C.R.; Metz, H.E.; Kim, K.H.; Kargl, J.; Agostini, B.A.; Crum, L.T.; Oczypok, E.A.; Oury, T.A.; Houghton, A.M. Neutrophil elastase promotes myofibroblast differentiation in lung fibrosis (2015), J. Leukoc. Biol., 98, 143-152.
[Huang 2015] Huang, G.; Feng, L.; Liu, B.; He, Y.; Li, Y.; Chen, Y. Synthesis and biological evaluation of nigranoic acid esters as novel human neutrophil elastase inhibitors (2015), Nat. Prod. Res., 29, 1650-1656.
[Feng 2013] Feng, L.; Liu, X.; Zhu, W.; Guo, F.; Wu, Y.; Wang, R.; Chen, K.; Huang, C.; Li, Y. Inhibition of human neutrophil elastase by pentacyclic triterpenes (2013), PLoS ONE, 8, e82794.
[Hochscherf 2018] Hochscherf, J.; Pietsch, M.; Tieu, W.; Kuan, K.; Abell, A.D.; Guetschow, M.; Niefind, K. Crystal structure of highly glycosylated human leukocyte elastase in complex with an S2 site binding inhibitor (2018), Acta Crystallogr. Sect. F, 74, 480-489 .
[Tan 2016] Tan, X.F.; Kim, D.W.; Song, Y.H.; Kim, J.Y.; Yuk, H.J.; Wang, Y.; Curtis-Long, M.J.; Park, K.H. Human neutrophil elastase inhibitory potential of flavonoids from Campylotropis hirtella and their kinetics (2016), J. Enzyme Inhib. Med. Chem., 31, 16-22 .
[Jakimiuk 2021] Jakimiuk, K.; Gesek, J.; Atanasov, A.G.; Tomczyk, M. Flavonoids as inhibitors of human neutrophil elastase (2021), J. Enzyme Inhib. Med. Chem., 36, 1016-1028.